Curated chemical-gene interactions, Comparative Toxicogenomics Database
Organism: Homo sapiens

Interactions in context:
- the compound inhibits the reaction [[Air Pollutants results in increased abundance of Particulate Matter] which results in increased phosphorylation of RAF1 protein] (PMID 36442402)
- [AZD 8931 co-treated with the compound] inhibits the reaction [[Air Pollutants results in increased abundance of Particulate Matter] which results in increased expression of and results in increased phosphorylation of RAF1 protein] (PMID 36442402)

Compound: AST 1306 (MeSH C568037)
